Protein: Map4 (microtubule-associated protein 4)
Organism: Mus musculus
Source: PhosphoSitePlus regulatory sites
Protein type: Cytoskeletal; Motility/polarity/chemotaxis
UniProt: P27546

Modified sites with a known effect (4):
- S737 phosphorylation: ATATARPsTLPARDV | function: intracellular localization | process: cell differentiation, inhibited; apoptosis, induced; cytoskeletal reorganization | PMID 30327268; 35902952
- S760 phosphorylation: KVAEKRTsPSKPSSA | function: intracellular localization | process: cell differentiation, inhibited; apoptosis, induced; cytoskeletal reorganization | PMID 30327268; 35902952
- S914 phosphorylation: SVRSKVGsTENIKHQ | domain Tubulin-binding | process: cytoskeletal reorganization | note: regulates Microtubule stability; regulates microtubule detyrosination | PMID 23316058; 34040253
- S1046 phosphorylation: KAQAKVGsLDNVGHL | domain Tubulin-binding | function: molecular association, regulation | process: cytoskeletal reorganization | protein binding: MAP4 (induced) | note: regulates microtubule detyrosination | PMID 34040253
